TXNDC16 (Homo sapiens): relations recorded in Comparative Toxicogenomics Database
Gene-to-gene relations here were derived automatically, often by joining two papers through a shared chemical. They need not mean that one gene acts on the other.

TXNDC16 has its expression controlled by NOG [PMID 27188386].
TXNDC16 is affected by 17beta-hydroxy-5alpha-androstan-3-one [PMID 29581250]; 2,3,7,8-tetrachlorodibenzodioxine [PMID 20106945, 21632981]; aflatoxin B1 [PMID 19770486, 27153756]; aflatoxin M1 [PMID 30928695]; all-trans-retinoic acid [PMID 33167477]; aristolochic acid A [PMID 33212167]; azathioprine [PMID 22623647]; benzo[a]pyrene [PMID 19770486, 20106945, 27901495, 30157460]; bis(2-ethylhexyl) phthalate [PMID 31163220]; butanal [PMID 26079696]; carbamazepine [PMID 25979313]; cisplatin [PMID 27594783]; cyclosporin A [PMID 20106945, 27989131]; dorsomorphin [PMID 27188386]; methyl methanesulfonate [PMID 23649840]; methylmercury chloride [PMID 34089799]; nickel atom [PMID 24768652, 25583101]; paracetamol [PMID 21420995, 22230336, 33387578]; pentanal [PMID 26079696]; perfluorononanoic acid [PMID 32588087]; phenylmercury acetate [PMID 26272509, 27188386]; quercetin [PMID 21632981]; silicon dioxide [PMID 25895662]; sunitinib [PMID 31533062]; trichostatin A [PMID 28542535].
TXNDC16 is affected by urethane [PMID 28818685]; valproic acid [PMID 19101580, 21427059, 25064622, 25979313, 29154799].